Class: catalytic receptor

Ligands:
- Approved drug: natalizumab (antibody, inhibition; human; PMID 15293871)
- Approved drug: carotegrast methyl (inhibitor, inhibition; human; PMID 31658381)
- abrilumab (antibody, inhibition, selective; pKd 11.1; human; PMID 23425116)
- carotegrast (inhibitor, inhibition; human)
- firategrast (inhibitor, inhibition; human; PMID 23419064)
- valategrast (inhibitor, inhibition; human; PMID 15545307)
- zaurategrast (inhibitor, inhibition; human; PMID 23472197)

Target: integrin, alpha 4 subunit (antigen CD49D, alpha 4 subunit of VLA-4 receptor)
Family: Integrins
Genes: human ITGA4; mouse Itga4; rat Itga4